3-(imidazol-5-yl)lactate salvage (MetaCyc pathway; reactions matched in BKMS-react)

- 3-(imidazol-5-yl)lactate dehydrogenase (EC 1.1.1.111): (S)-3-(imidazol-5-yl)lactate + NADP+ = 3-(imidazol-5-yl)pyruvate + NADPH + H+
   note: NAD+ (see R04185); natural substrates
   ids: KEGG R04186; MetaCyc IMILACTDEHYDROG-RXN; BRENDA BR29177
- no enzyme assigned; 3-(imidazol-5-yl)lactate dehydrogenase (EC 1.1.1.111); L-lactate dehydrogenase (EC 1.1.1.27) [Homo sapiens LDHAL6A, LDHAL6B, LDHA, LDHB, LDHC; Mus musculus Ldha, Ldhb, Ldhc; Bacillus subtilis subsp. subtilis str. 168 ldh]: (S)-3-(imidazol-5-yl)lactate + NAD+ = 3-(imidazol-5-yl)pyruvate + NADH + H+
   note: NADP+ (see R04186); natural substrates
   ids: KEGG R04185,R04876; MetaCyc IMILACTDEHYDROG-RXN_WOP,RXN-7572; BRENDA BR29177_WOP
- tryptophan transaminase (EC 2.6.1.27) [Arabidopsis thaliana ISS1, TAA1, TAR1, TAR2]; histidine transaminase (EC 2.6.1.38); 2-aminoadipate transaminase (EC 2.6.1.39) [Homo sapiens AADAT; Mus musculus Aadat; Saccharomyces cerevisiae S288C ARO8]; tyrosine transaminase (EC 2.6.1.5) [Homo sapiens TAT; Mus musculus Tat; Arabidopsis thaliana ISS1, TAT]; aromatic-amino-acid transaminase (EC 2.6.1.57) [Saccharomyces cerevisiae S288C ARO8, ARO9; Escherichia coli K-12 tyrB]; kynurenine-oxoglutarate transaminase (EC 2.6.1.7) [Homo sapiens AADAT, GOT2, KYAT1, KYAT3; Mus musculus Aadat, Got2, Kyat1, Kyat3; Saccharomyces cerevisiae S288C ARO9, BNA3]; histidinol-phosphate transaminase (EC 2.6.1.9) [Saccharomyces cerevisiae S288C HIS5; Escherichia coli K-12 hisC; Arabidopsis thaliana HISN6A, HISN6B; Bacillus subtilis subsp. subtilis str. 168 hisC]: L-histidine + 2-oxoglutarate = (imidazol-5-yl)pyruvate + L-glutamate
   note: natural substrates
   ids: KEGG R01161; MetaCyc HISTTRANSAM-RXN; BRENDA BR47688
Gene names in square brackets are Swiss-Prot proteins with that EC number.